Organisms with evidence: Oryza sativa
Source: MetaCyc

Steps:
1. S-adenosyl-L-methionine + (2S)-naringenin => (2S)-sakuranetin + S-adenosyl-L-homocysteine + H+ (EC 2.1.1.232)
   enzyme: naringenin 7-O-methyltransferase [Oryza sativa], encoded by NOMT (Os12g0240900); inhibited by Cd2+, Hg2+, Zn2+, Cu2+, Ni2+, cycloheximide, Mn2+

Genes (1): NOMT

Pathway name: sakuranetin biosynthesis

Identifier: PWY-5116
Pathway class: Flavanone Biosynthesis; Flavonoid Phytoalexin Biosynthesis
Linked pathways: (2S)-naringenin -> flavonoid biosynthesis
Expected taxonomic range: Magnoliopsida
Expected taxonomic range: Magnoliopsida
